Reaction: a 2-demethyl-8-methylmenaquinone (MNXM1088938) + oxidized [flavodoxin] (MNXM1090176) + S-adenosyl-L-homocysteine (MNXM1102167) + 5'-deoxyadenosine (MNXM1103313) + L-methionine (MNXM738804) = a 2-demethylmenaquinone (MNXM1088959) + reduced [flavodoxin] (MNXM1090175) + 2 S-adenosyl-L-methionine (MNXM1363767)
Not balanced or not checked.
Compounds:
- a 2-demethyl-8-methylmenaquinone (MNXM1088938; rheaP:14969)
- oxidized [flavodoxin] (MNXM1090176; rheaG:10623)
- S-adenosyl-L-homocysteine (MNXM1102167; chebi:57856), C14H20N6O5S, charge 0, SMILES NC1=NC=NC2=C1N=CN2[C@@H]1O[C@H](CSCC[C@H]([NH3+])C(=O)[O-])[C@@H](O)[C@H]1O
- 5'-deoxyadenosine (MNXM1103313; chebi:17319), C10H13N5O3, charge 0, SMILES C[C@H]1O[C@@H](N2C=NC3=C2N=CN=C3N)[C@H](O)[C@@H]1O
- L-methionine (MNXM738804; chebi:57844), C5H11NO2S, charge 0, SMILES CSCC[C@H]([NH3+])C(=O)[O-]
- a 2-demethylmenaquinone (MNXM1088959; rheaP:9536)
- reduced [flavodoxin] (MNXM1090175; rheaG:10622)
- S-adenosyl-L-methionine (MNXM1363767; chebi:59789), C15H23N6O5S, charge 1, SMILES C[S+](CC[C@H]([NH3+])C(=O)[O-])C[C@H]1O[C@@H](N2C=NC3=C2N=CN=C3N)[C@H](O)[C@@H]1O

The same reaction in each source database:
- Rhea: a 2-demethylmenaquinone + reduced [flavodoxin] + 2 S-adenosyl-L-methionine = a 2-demethyl-8-methylmenaquinone + oxidized [flavodoxin] + 5'-deoxyadenosine + L-methionine + S-adenosyl-L-homocysteine + 3 H(+)

Names: menaquinone C(8)-methyltransferase
EC numbers: 2.1.1.350 (menaquinone C(8)-methyltransferase)
Source identifiers: Rhea 57700
MetaNetX MNXR170975
